Pathway figure: Culturing human intestinal stem cells for regenerative applications in the treatment of inflammatory bowel disease
Paper: Culturing human intestinal stem cells for regenerative applications in the treatment of inflammatory bowel disease. Fredrik EO Holmberg, et al. EMBO Mol Med. 2017 May;9(5):558-570. PMC5412884, F1
Text mining of the figure suggests these Homo sapiens genes: WNT3A, LGR5, APC, PTEN, CTNNB1, DLL1, DLL4, NUMB, EGF, EGFR

Caption: Activation of the WNT pathway inhibits phosphorylation‐induced degradation of β‐catenin mediated by Axin/APC/GSK3β, which precipitates nuclear translocation of β‐catenin and activation of target genes. BMP inhibition and EGF activation increase nuclear β‐catenin levels, due to phosphorylation and inactivation of GSK3β or phosphorylation of β‐catenin itself. Similarly, CHIR99021 can increase WNT signaling by inactivation of GSK3β. PGE2 can promote β‐catenin stability through suppression of GSK3β, but perhaps also through interaction between PGE2‐R subunits and Axin, activation of cAMP/PKA and PI3K/PIP3/AKT activity. SB202190 inhibits p38, thereby decreasing ligand‐driven degradation of the EGF receptor. Delta like canonical Notch ligand 1/4 (DLL1/4) can activate membrane‐bound Notch, and the adaptor protein NUMB can associate with unphosphorylated β‐catenin, precipitating its lysosomal degradation, thereby dampening WNT activity.
